Protein lipoylation via endogenous pathway in Prochlorococcus marinus (strain NATL1A)

Class: Protein modification

Sub-pathway: protein N(6)-(lipoyl)lysine from octanoyl-[acyl-carrier-protein]
Step 1 of 2: Octanoyltransferase, gene lipB (NATL1_04531), UniProt A2C0K7, EC 2.3.1.181
  octanoyl-[ACP] + L-lysyl-[protein] = N(6)-octanoyl-L-lysyl-[protein] + holo-[ACP] + H(+) [RHEA:17665]
  Location: Cytoplasm
  Function: Catalyzes the transfer of endogenously produced octanoic acid from octanoyl-acyl-carrier-protein onto the lipoyl domains of lipoate-dependent enzymes. Lipoyl-ACP can also act as a substrate although octanoyl-ACP is likely to be the physiological substrate.
  Evidence for the pathway: by sequence model
